Automatic matches of the figure's words to Homo sapiens gene names (unchecked): XBP1, ATF4, ATF6, EIF2A

Caption: Newly synthesized polypeptides form calcium dependent complexes with BiP. With increased translation increased numbers of BIP molecules are titrated away from the ER sensors IRE1, PERK, and ATF6, causing their de-repression. Upon activation each ER sensor contributes to proteostatic health: IRE1 splices full-length transcripts for Xbp1, allowing for the synthesis of a functional transcription factor that increases mRNA abundance for gene products that optimize protein synthesis, dimer formation, and ER and golgi function; ATF6 controls the expression of protein chaperones and enzymes needed for lipid biosynthesis; and PERK can serve to arrest global protein translation while also driving the preferential translation of ATF4. By contrast, unresolved ER stress can activate up to three pro-apoptotic pathways (shown in red) including the CHOP transcription factor, which in turn drives mitochondrial apoptosis via BIM (not shown). Created with https://BioRender.com
Paper: Cell intrinsic versus cell extrinsic control of plasma cell longevity. David Allman, et al. Trends Immunol. 2026 Apr;47(4). PMC13063310, F1
Pathway figure: ER-connected proteostasis and death pathways by the unfolded protein response
